MNXR162502: Acetyl Coenzyme A C-Acyltransferase

Reaction: 3-Oxo-4(R),8-Dimethyl-Nonanoyl Coenzyme A (MNXM1101999) + CoA (MNXM727276) = acetyl-CoA (MNXM1104266) + (2R,6)-dimethylheptanoyl-CoA (MNXM34616)
Mass and charge balanced.
Compounds:
- 3-Oxo-4(R),8-Dimethyl-Nonanoyl Coenzyme A (MNXM1101999; biggM:CE4803), C32H50N7O18P3S, charge -4, SMILES CC(C)CCC[C@@H](C)C(=O)CC(=O)SCCNC(=O)CCNC(=O)[C@@H](O)C(C)(C)COP(=O)([O-])OP(=O)([O-])OC[C@@H]1O[C@H](N2C=NC3=C(N)N=CN=C32)[C@H](O)[C@@H]1OP(=O)([O-])[O-]
- CoA (MNXM727276; chebi:57287), C21H32N7O16P3S, charge -4, SMILES CC(C)(COP(=O)([O-])OP(=O)([O-])OC[C@H]1O[C@@H](N2C=NC3=C2N=CN=C3N)[C@H](O)[C@@H]1OP(=O)([O-])[O-])[C@@H](O)C(=O)NCCC(=O)NCCS
- acetyl-CoA (MNXM1104266; chebi:57288), C23H34N7O17P3S, charge -4, SMILES CC(=O)SCCNC(=O)CCNC(=O)[C@H](O)C(C)(C)COP(=O)([O-])OP(=O)([O-])OC[C@H]1O[C@@H](N2C=NC3=C2N=CN=C3N)[C@H](O)[C@@H]1OP(=O)([O-])[O-]
- (2R,6)-dimethylheptanoyl-CoA (MNXM34616; chebi:86982), C30H48N7O17P3S, charge -4, SMILES CC(C)CCC[C@@H](C)C(=O)SCCNC(=O)CCNC(=O)[C@H](O)C(C)(C)COP(=O)([O-])OP(=O)([O-])OC[C@H]1O[C@@H](N2C=NC3=C2N=CN=C3N)[C@H](O)[C@@H]1OP(=O)([O-])[O-]

The same reaction in each source database:
- BiGG RE3189M (Acetyl Coenzyme A C-Acyltransferase): Acetyl-CoA + 2(R),6-Dimethyl-Heptanoyl Coenzyme A = Coenzyme A + 3-Oxo-4(R),8-Dimethyl-Nonanoyl Coenzyme A
